Organism: Homo sapiens
Category: Metabolite Pathway / Drug Action

## Compounds and other labels in the diagram
Bisoprolol

Pathway: Bisoprolol Drug Metabolism Action Pathway (SMP0143060, PW144728)